UBAP2 (Homo sapiens): relations recorded in Comparative Toxicogenomics Database
Gene-to-gene relations here were derived automatically, often by joining two papers through a shared chemical. They need not mean that one gene acts on the other.

UBAP2 has its expression controlled by FGF2 [PMID 37664457].
UBAP2 has its state changed by OGA.
UBAP2 is affected by FR900359 [PMID 37730182]; Selenium [PMID 19244175]; Vincristine [PMID 23649840]; Vitamin E [PMID 19244175]; aflatoxin B1 [PMID 27153756]; aristolochic acid A [PMID 33212167]; atrazine [PMID 22378314]; benzo[a]pyrene [PMID 27901495]; benzo[a]pyrene diol epoxide I [PMID 19150397]; bisphenol A [PMID 28582417, 33376534, 37567409]; cadmium atom [PMID 35301059]; cadmium dichloride [PMID 26472689, 33453195]; caffeine [PMID 35688186]; cobalt dichloride [PMID 19320972]; dicrotophos [PMID 28302478]; enzyme inhibitor [PMID 23301498]; gold molecular entity [PMID 34973136]; ivermectin [PMID 32959892]; lead(0) [PMID 19921347, 31636367]; methyl methanesulfonate [PMID 23649840]; paracetamol [PMID 21420995, 22230336]; quercetin [PMID 21632981]; ribonucleotide; urethane [PMID 28818685]; valproic acid [PMID 23179753].